MT-ND1: pathway-derived functional interactions
Reactome functional interaction network. Organism: Homo sapiens.

- MT-ND1 is acted on by [activation] COQ10A, COQ10B, DMAC1, DMAC2, NDUFAF8, PYURF.
- MT-ND1 is functionally linked, without direction, to [same complex, shared input] ACAD9, COA1, ECSIT, MT-ND2, MT-ND3, MT-ND4, MT-ND5, MT-ND6, NDUFA1, NDUFA10, NDUFA11, NDUFA12, NDUFA13, NDUFA2, NDUFA3, NDUFA5, NDUFA6, NDUFA7, NDUFA8, NDUFA9, NDUFAB1, NDUFAF1, NDUFAF2, NDUFAF3, NDUFAF4, NDUFAF5, NDUFAF6, NDUFAF7, NDUFB1, NDUFB10, NDUFB11, NDUFB2, NDUFB3, NDUFB4, NDUFB5, NDUFB6, NDUFB7, NDUFB8, NDUFB9, NDUFC1, NDUFC2, NDUFS1, NDUFS2, NDUFS3, NDUFS4, NDUFS5, NDUFS6, NDUFS7, NDUFS8, NDUFV1, NDUFV2, NDUFV3, TIMMDC1, TMEM126B, TMEM186, YME1L1.